Anoctamin-4 (gene ANO4, UniProt A6QLE6, BMDBP01870)

Organism: Bos taurus
Type: enzyme
General function: Involved in chloride channel activity
Specific function: Has calcium-dependent phospholipid scramblase activity; scrambles phosphatidylserine, phosphatidylcholine and galactosylceramide. Does not exhibit calcium-activated chloride channel (CaCC) activity.

Associated metabolites:
Chlorine